A KEGG ortholog group

Functional classification
  KEGG Orthology (KO) > Not Included in Pathway or Brite > Unclassified: signaling and cellular processes > Signaling proteins

This ortholog is prune homolog 2.
KEGG ortholog K18449
Symbol: PRUNE2, BMCC1

Genes in model organisms
  Homo sapiens (human): PRUNE2
  Mus musculus (house mouse): Prune2
  Drosophila melanogaster (fruit fly): CG11593
  Rattus norvegicus (rat): Prune2
  Danio rerio (zebrafish): prune2

References
  Machida T et al. Increased expression of proapoptotic BMCC1, a novel gene with the BNIP2 and Cdc42GAP homology (BCH) domain, is associated with favorable prognosis in human neuroblastomas. Oncogene 25:1931-42 (2006) doi:10.1038/sj.onc.1209225
